Regulator: RABGGTA
Type: protein
Organism: Homo sapiens
Identifier: Q92696
Protein name: Geranylgeranyl transferase type-2 subunit alpha

Targets:
1. RABGGTA up-regulates the activity of RAB3A by lipidation. PMID 18532927
2. RABGGTA up-regulates the activity of RAB5A by lipidation. PMID 18532927